EC 1.13.11.76: 2-amino-5-chlorophenol 1,6-dioxygenase

Class: Oxidoreductases (EC 1.-.-.-) > Acting on single donors with incorporation of molecular oxygen (oxygenases). The oxygen incorporated need not be derived from O2 (EC 1.13.-.-) > With incorporation of two atoms of oxygen (EC 1.13.11.-)
Reaction catalysed:
- 2-amino-5-chlorophenol + O2 = 2-amino-5-chloromuconate 6-semialdehyde
Rhea reactions: 2-amino-5-chlorophenol + O2 = 2-amino-5-chloromuconate 6-semialdehyde (RHEA:37543)
Comments:
- The enzyme, a member of the nonheme-iron(II)-dependent dioxygenase family, is an extradiol-type dioxygenase that utilizes a non-heme ferrous iron to cleave the aromatic ring at the meta position (relative to the hydroxyl substituent).
- The enzyme from the bacterium Comamonas testosteroni CNB-1 also has the activity of EC 1.3.1.74.
Cofactors recorded on its proteins: Fe(2+) (1)
Pathways recorded on its proteins:
- Xenobiotic degradation; nitrobenzene degradation (1)
- Xenobiotic degradation; 4-chloronitrobenzene degradation (1)

Swiss-Prot proteins (1 in 1 organisms):
- Comamonas testosteroni (Pseudomonas testosteroni): cnbCb (Q6J1Z6)
